Pathway figure: Sphingolipid biogenesis
Paper: Fundamental Neurochemistry Review: Sphingolipids and Ceramides in Brain Development. Kaviya Chinnappa, et al. J Neurochem. 2025 Oct 21;169(10). PMC12541296, F1
Text mining of the figure suggests these Homo sapiens genes: CERK, SMS, CERS5, CERS6, CERS3, CERS2, CERS1, CERS4, FASN

Caption: Sphingolipid biogenesis. FASN utilizes acetyl CoA derived from fatty acid oxidation (TCA cycle) and malonyl CoA to form palmitate. Palmitoyl CoA and Serine in the ER undergo a series of reactions to form ceramide through de novo biogenesis. Ceramide is transferred to the Golgi apparatus where it forms more complex sphingolipids, which are targeted to the plasma membrane. Sphingomyelin in the plasma membrane and in lysosomes is broken down to ceramide by the action of sphingomyelinases (SMases) by SMase pathways. Sphingosine produced from ceramide in lysosome is recycled back to the ER for ceramide biogenesis through the salvage pathway. 3‐KDSR, 3‐ketodihydrosphingosine reductase; aCDase, Acid ceramidase; aSMase, Acid sphingomyelinase; C1P, Ceramide 1‐phosphate; CERS, Ceramide synthase; CERT, Ceramide transfer protein; DEGS, Delta 4‐desaturase, sphingolipid; FASN, Fatty acid synthase; GCase, Glucosylceramidase; GCS, Glucosylceramide synthase; nCDase, Neutral ceramidase; nSMase, Neutral sphingomyelinase; S1P, Sphingosine 1‐phosphate; SMS, Sphingomyelin synthase; SPHK, Sphingosine kinase; SPT, Serine palmitoyltransferase
